O-antigen biosynthesis locus of Escherichia coli (PUL0046)
==========================================================

Experimentally studied polysaccharide utilization locus (dbCAN-PUL).
Substrate: O-antigen
Direction: biosynthesis
Organism: Escherichia coli
Genome: AB812033.1, 1-17964
Loci: BAQ01244.1-BAQ01259.1

Evidence: NMR, sequence homology analysis
PMID: 29738687
CAZyme families: GT2
Paper: O-Antigens of Escherichia coli Strains O81 and HS3-104 Are Structurally and Genetically Related, Except O-Antigen Glucosylation in E. coli HS3-104. 29738687, Biochemistry (Mosc). 2018 May;83(5):534-541. doi: 10.1134/S0006297918050061.

Glycerophosphate-containing O-specific polysaccharides (OPSs) were obtained by mild acidic degradation of lipopolysaccharides isolated from Escherichia coli type strain O81 and E. coli strain HS3-104 from horse feces. The structures of both OPSs and of the oligosaccharide derived from the strain O81 OPS by treatment with 48% HF were studied by monosaccharide analysis and one- and two-dimensional 1H- and 13C-NMR spectroscopy. Both OPSs had similar structures and differed only in the presence of a side-chain glucose residue in the strain HS3-104 OPS. The genes and the organization of the O-antigen biosynthesis gene cluster in both strains are almost identical with the exception of the gtr gene cluster responsible for glucosylations in the strain HS3-104, which is located elsewhere in the genome.

Genes in order:

wcaM, 1-906 (+)
gne, 1064-2059 (+)
galF, 2302-3195 (+)
galF, 3827-4864 (+)
galF, 5230-5625 (+)
wzx, 5698-6999 (+)
wzx, 6983-8155 (+)
wzx, 8152-8958 (+)
wzy, 8948-10177 (+): CAZyme, GT2_Glycos_transf_2 + GT2
wzy, 10465-11187 (+)
wzy, 11232-12278 (+)
wzy, 12257-13063 (+)
gnd, 13312-14718 (+)
ugd, 14966-16132 (+)
wzz, 16222-17256 (+)
hisI, 17353-17964 (-)